EC 2.3.1.167: 10-deacetylbaccatin III 10-O-acetyltransferase

Reaction catalysed:
- 10-deacetylbaccatin III + acetyl-CoA = baccatin III + CoA
Comments:
- The enzyme will not acylate the hydroxy group at 1beta, 7beta, 13alpha of 10-deacetylbaccatin III, or at 5alpha of taxa-4(20), 11-dien-5alpha-ol.
- May be identical to EC 2.3.1.163.
Class: Transferases (EC 2.-.-.-) > Acyltransferases (EC 2.3.-.-) > Transferring groups other than amino-acyl groups (EC 2.3.1.-)
Rhea reactions: 10-deacetylbaccatin III + acetyl-CoA = baccatin III + CoA (RHEA:20137)
Pathways recorded on its proteins:
- Alkaloid biosynthesis; taxol biosynthesis; baccatin III from 10-deacetyl-2-debenzoylbaccatin III (2)

Swiss-Prot proteins (2 in 2 organisms):
- Taxus chinensis (Chinese yew) (Taxus wallichiana var. chinensis): DBAT (B5KRF6)
- Taxus cuspidata (Japanese yew): DBAT (Q9M6E2)
